Reaction: S-adenosyl-L-homocysteine (MNXM1102167) + H(+) (MNXM1) + dimethyl sulfide (MNXM444) = S-adenosyl-L-methionine (MNXM1363767) + methanethiol (MNXM652)
Mass and charge balanced.
Compounds:
- S-adenosyl-L-homocysteine (MNXM1102167; chebi:57856), C14H20N6O5S, charge 0, SMILES NC1=NC=NC2=C1N=CN2[C@@H]1O[C@H](CSCC[C@H]([NH3+])C(=O)[O-])[C@@H](O)[C@H]1O
- H(+) (MNXM1; mnx:PROTON), H, charge 1, SMILES [H+]
- dimethyl sulfide (MNXM444; chebi:17437), C2H6S, charge 0, SMILES CSC
- S-adenosyl-L-methionine (MNXM1363767; chebi:59789), C15H23N6O5S, charge 1, SMILES C[S+](CC[C@H]([NH3+])C(=O)[O-])C[C@H]1O[C@@H](N2C=NC3=C2N=CN=C3N)[C@H](O)[C@@H]1O
- methanethiol (MNXM652; chebi:16007), CH4S, charge 0, SMILES [H]SC([H])([H])[H]

The same reaction in each source database:
- KEGG: S-Adenosyl-L-methionine + Methanethiol <=> S-Adenosyl-L-homocysteine + Dimethyl sulfide
- MetaCyc: S-adenosyl-L-methionine + methanethiol => S-adenosyl-L-homocysteine + dimethyl sulfide + H+
- Rhea: methanethiol + S-adenosyl-L-methionine = dimethyl sulfide + S-adenosyl-L-homocysteine + H(+)
- ModelSEED: S-Adenosyl-L-methionine + MTTL = S-Adenosyl-homocysteine + H+ + Methyl sulfide

Names: S-adenosyl-L-methionine:methanethiol S-methyltransferase; methanethiol S-methyltransferase
EC numbers: 2.1.1.334 (methanethiol S-methyltransferase)
Source identifiers: KEGG R11546, MetaCyc RXN-17813, Rhea 50428, ModelSEED rxn44002
MetaNetX MNXR114839
